MNXR144611: reaction in the MetaNetX namespace

Reaction: 2,3,6-Trihydroxypyridine + O2 = Blue pigment
Not balanced or not checked.

The same reaction in each source database:
- ModelSEED rxn07738: O2 + 2,3,6-Trihydroxypyridine = Blue pigment
